CPR3 (SGD:S000004543)
GO-CAM causal activity model. Organism: Saccharomyces cerevisiae S288C.

Annotated activities:
- CPR3 acts in apoptotic process [PMID 17881727]
- CPR3 acts in protein folding [PMID 7603990]
- CPR3 has peptidyl-prolyl cis-trans isomerase activity [PMID 7603990]
Other statements:
- CPR3 (located in mitochondrion) [PMID 16823961]